Sevelamer carbonate (USAN)
KEGG drug D06642
Also called: Renvela (TN)

[Properties]
* Formula: ((C3H7N)m. (C3H5ClO)n)x. (CH2O3)y

[Efficacy]
* Antihyperphosphatemic

[Interactions]
* DDI search

[Products]
* SEVELAMER CARBONATE (ATLANTIC BIOLOGICALS CORP.), SEVELAMER CARBONATE (AiPing Pharmaceutical), SEVELAMER CARBONATE (American Health Packaging), SEVELAMER CARBONATE (Amneal Pharmaceuticals LLC), SEVELAMER CARBONATE (Amneal Pharmaceuticals of New York LLC), SEVELAMER CARBONATE (Aurobindo Pharma Limited), SEVELAMER CARBONATE (Aurobindo Pharma Limited), SEVELAMER CARBONATE (AvKARE), SEVELAMER CARBONATE (AvPAK), SEVELAMER CARBONATE (Bionpharma), SEVELAMER CARBONATE (Bryant Ranch Prepack), SEVELAMER CARBONATE (Cardinal Health 107), SEVELAMER CARBONATE (Cardinal Health 107), SEVELAMER CARBONATE (Cipla USA), SEVELAMER CARBONATE (Cipla USA), SEVELAMER CARBONATE (DR. REDDY'S LABORATORIES LIMITED), SEVELAMER CARBONATE (Exelan Pharmaceuticals), SEVELAMER CARBONATE (Exelan Pharmaceuticals), SEVELAMER CARBONATE (Golden State Medical Supply), SEVELAMER CARBONATE (INSIGNAMEDEX LLC), SEVELAMER CARBONATE (Macleods Pharmaceuticals Limited), SEVELAMER CARBONATE (Macleods Pharmaceuticals Limited), SEVELAMER CARBONATE (Major Pharmaceuticals), SEVELAMER CARBONATE (Marp Pharma), SEVELAMER CARBONATE (NCS HealthCare of KY), SEVELAMER CARBONATE (Navinta LLC), SEVELAMER CARBONATE (NorthStar Rx LLC), SEVELAMER CARBONATE (NorthStar RxLLC), SEVELAMER CARBONATE (PD-Rx Pharmaceuticals), SEVELAMER CARBONATE (Precision Dose), SEVELAMER CARBONATE (Proficient Rx LP), SEVELAMER CARBONATE (Sanofi-Aventis U.S. LLC), SEVELAMER CARBONATE (Shandong Xinhua Pharmaceutical), SEVELAMER CARBONATE (Strides Pharma Science Limited), SEVELAMER CARBONATE (Strides Pharma Science Limited), SEVELAMER CARBONATE (TWi Pharmaceuticals), SEVELAMER CARBONATE (Westminster Pharmaceuticals), SEVELAMER CARBONATE (Zydus Lifesciences Limited), SEVELAMER CARBONATE (Zydus Pharmaceuticals USA), SEVELAMER CARBONATE (Zydus Pharmaceuticals USA), SEVELAMER CARBONATE FOR ORAL SUSPENSION (Dr. Reddys Laboratories)

[Classification]
* Anatomical Therapeutic Chemical (ATC) classification > V VARIOUS > V03 ALL OTHER THERAPEUTIC PRODUCTS > V03A ALL OTHER THERAPEUTIC PRODUCTS > V03AE Drugs for treatment of hyperkalemia and hyperphosphatemia > V03AE02 Sevelamer
* USP drug classification > Electrolytes/Minerals/Metals/Vitamins > Phosphate Binders > Sevelamer
* New drug approvals in Europe [br08329.html] > European public assessment reports (EPAR) authorised medicine

[Comment]
* Control of serum phosphorus in patients with chronic kidney disease (phosphate binder)
* ATC code: V03AE02
* Chemical structure group: DG01161
* Product (DG01161): D01983<JP/US> D06642<US>

[Cross-references]
* CAS: 845273-93-0
* PubChem: 47208293
